Action of different antiviral drugs
COVID-19 and Possible Pharmacological Preventive Options. Pontus Duner, et al. J Clin Med Res. 2020 Dec;12(12):758-772. PMC7781281, F1

Mechanisms of action of different antiviral drugs. A schematically diagram of SARS-CoV-2 structure and different pathway used by SARS-CoV-2 for the replication in the host cells. Theoretical applicable inhibitory action of certain antiviral drugs used in the treatment of other viral infections, as well as specific SARS-CoV-2 neutralizing antibodies would in combination interfere with the SARS-CoV-2 life cycle exerting a possible inhibitory effect on the virus replication, which is shown in red color. ORF proteins: ORF1a, ORF1b, ORF3a, ORF8 and ORF10 [, ]. SARS-CoV-2: severe acute respiratory syndrome coronavirus 2; ACE2: angiotensin-converting enzyme 2; ORF: open read frame.
